Pathway figure: Proposed model for TORC2-Ypk1 dependent activation of the sphingolipid biosynthetic pathway in acetic acid-stressed S
Paper: Adaptive Response and Tolerance to Acetic Acid in Saccharomyces cerevisiae and Zygosaccharomyces bailii: A Physiological Genomics Perspective. Margarida Palma, et al. Front Microbiol. 2018;9:274. PMC5826360, F4
Text mining of the figure suggests these Homo sapiens genes: ORM1, ORM2, ATP8A2, WDTC1, CRTC2, KCNJ4, CLTB, SPTLC1, PPFIA1, LIAS, STK11IP, PRKAR1A, PRKAR1B, PRKAR2A, PRKAR2B, PRKACA, PRKACB, PRKACG

Caption: Proposed model for TORC2-Ypk1 dependent activation of the sphingolipid biosynthetic pathway in acetic acid-stressed S. cerevisiae cells. TORC2, Target of Rapamycin (TOR) Complex 2; FA-CoA, fatty acyl-CoA; LCB, long chain base.
